Kinetic measurements of one enzymatic reaction
Comamonas testosteroni: 3alpha-hydroxysteroid dehydrogenase (B-specific) (EC 1.1.1.50).
  forward direction; pH 8.9; Km(Fusidic acid) 3e-06 M, Vmax 0.0003017 mol s^-1 g^-1, concentration(NAD+) 0.0002 M
Comamonas testosteroni: 3alpha-hydroxysteroid dehydrogenase (B-specific) (EC 1.1.1.50), hsdA (P80702). Source: Functional expression, purification, and characterization of 3alpha-hydroxysteroid dehydrogenase/carbonyl reductase from Comamonas testosteroni (PMID 10833462).
  forward direction; recombinant; pH 8.9; concentration(NAD+) 0.0002 M, Vmax 4.167e-05 mol s^-1 g^-1, Km(Fusidic acid) 6.1e-06 M
Pseudomonas sp.: 3alpha-hydroxysteroid dehydrogenase (B-specific) (EC 1.1.1.50).
  forward direction; pH 8.9; concentration(NAD+) 0.0002 M, Vmax 0.0001883 mol s^-1 g^-1, Km(Fusidic acid) 6.8e-06 M

Reaction: NAD+ + Fusidic acid <-> NADH + H+ + 3-Keto Fusidic Acid (SABIO-RK)
MetaNetX Reaction: MNXR172503